MNXR193249: reaction in the MetaNetX namespace

Reaction: 11-hydroxycucurbitadienol = mogrol
Not balanced or not checked.

The same reaction in each source database:
- MetaCyc RXN-21600: 11-hydroxycucurbitadienol => mogrol
